Metabolism of AFB1, Production of Reactive Electrophiles
Key event 409, AOP-Wiki

Level of organisation: Molecular
Cell type: hepatocyte
Component: process metabolic process (GO:0008152), action increased
Downstream events: Formation, Pro-mutagenic DNA Adducts

Part of:
- AFB1: Mutagenic Mode-of-Action leading to Hepatocellular Carcinoma (HCC) (AOP 46, as key event)

How it works:
The reactive exo-epoxide is formed in hepatocytes (or extra-hepatically) by metabolism of the parent AFB1 by CYP450 (Larsson et al., 1990; Larsson and Tjalve, 1993). The reactive metabolite then escapes the endoplasmic reticulum where the CYP450 is located. The reactive metabolite must evade conjugation with GSH in the cytoplasm or binding with other cytoplasmic nucleophiles. It then traverses the nuclear membrane in order to reach the cell nucleus and the nuclear DNA. Once the reactive metabolite is in the cell nucleus, binding to nuclear DNA and the formation of DNA adducts can occur.
Biological Process: Production of Reactive Electrophiles
Aflatoxin B1 (AFB1) can be oxidized to a variety of metabolites, many of which can be further metabolized, for example by conjugation with glutathione (GSH) via Glutathione-S-transferase (GST). In order for DNA binding and formation of a pro-mutagenic DNA adduct to occur, AFB1 must be metabolized via Cytochrome P450 metabolism to a specific highly reactive form of AFB1, the exo-epoxide AFB1-8,9-epoxide. CYP3A4 forms the exo-form of this reactive epoxide only. CYP1A2, inducible in liver, forms both the exo- and the endo-epoxides; in human liver, CYP1A2 metabolism occurs with a lower Vmax (enzymatic rate) and higher Km (half-maximal concentrations) than CYP3A4 (Degen and Neumann,1981; Groopman and Kensler, 2005; Guengerich et al., 1996; Ueng et al., 1995). Figure 1, from Pottenger et al., 2014, depicts the metabolism of AFB1.
Metabolic activation of AFB1 occurs mainly in the liver, where the highest levels of the CYP isozymes are located. Competitive metabolism with other hepatic and extra-hepatic P450 isozymes may decrease the proportion of the specific metabolite, AFB1-8,9-epoxide; this can reduce the effectiveness of hepatic activation of AFB1. Alternatively, induction of either hepatic or extra-hepatic GST activity can reduce the levels of AFB1-epoxide available for reaction with DNA by increasing conjugation of the epoxide with GSH. This conjugation renders the epoxide inactive and directs it towards eventual elimination (Guengerich et al., 1996).
Figure 1. Metabolism of AFB1,
Figure 1 was obtained from Pottenger et al., 2014.
The AFB1 pro-mutagenic DNA adduct is most likely the 8,9-dihydro-8-(N7-guanyl)-9-hydroxyaflatoxin B1 adduct, or N7-AFB1-G (Croy et al., 1978). Once the exo-epoxide is bound to the N7-guanine, it is subject to ring-opening to form the more highly pro-mutagenic 8,9-dihydro-8-(2,6-diamino-4-oxo-3,4-pyrimid-9-yl-foramido)-9-hydroxyaflatoxin B1; this is known as the formamidopyrimidine adduct or AFB1-FAPy adduct (Brown et al., 2006).
The reactive exo-epoxide is formed in hepatocytes (or extra-hepatically) by metabolism of the parent AFB1 by CYP450 (Larsson et al., 1990; Larsson and Tjalve, 1993). The reactive metabolite then escapes the endoplasmic reticulum where the CYP450 is located. The reactive metabolite must evade conjugation with GSH in the cytoplasm or binding with other cytoplasmic nucleophiles. It then traverses the nuclear membrane in order to reach the cell nucleus and the nuclear DNA. Once the reactive metabolite is in the cell nucleus, binding to nuclear DNA and the formation of DNA adducts can occur.
Level of Biological Organization : Molecular
Metabolic activation of AFB1 occurs at the intracellular level, with sub-cellular organelles involved due to the localization of CYP450 in the endoplasmic reticulum, coupled with the epoxide hydratase; GST is localized in the cytosol (Guengerich et al., 1996). Organ architecture also plays a role, as the structure of the liver is orientated around the O2 gradient set by the portal artery and hepatic vein; hepatocytes nearest the portal artery demonstrate increased tissue oxygen while those around the portal vein have decreased tissue O2 and correspondingly higher levels of CYP450 activity.
Evidence for Chemical Initiation of this Initial Molecular Event
Pre-MIE: There is an extensive database on AFB1 in many different systems demonstrating formation of the AFB1 exo-epoxide. This database includes several mammalian species (humans, non-human primates, rats, mice) in addition to birds (turkeys) and fish (Eaton and Gallagher, 1994; IARC, 1993).
Evidence Supporting Essentiality
Pre-MIE
Strong
Many studies show that in the absence of AFB1 metabolic activation, tumors do not occur. Treatment of rats with the CYP450-inhibitor and GST-inducer oltipraz reduces the levels of AFB1 DNA adducts by 65-70%, and the later-forming altered hepatic foci (AHF) and liver tumors are also reduced by 97 and 100%, respectively; thus, no hepatocellular carcinomas (HCC) form in the oltipraz-treated rats dosed with AFB1 (Roebuck et al., 1991). More recent data show even more effective prevention of tumors and of hepatic foci in rats pre-treated with a triterpenoid, 1-[2-cyano-3-,12-dioxooleana-1,9(11)-dien-28-oyl]imidazole (CDDO-Im) (Johnson et al., 2014). The pre-treated rats were reported with a 70% reduction of AFB1-induced adducts in urine but had 100% inhibition of tumors, and only 1 rat out of 23 pre-treated had any altered hepatic foci (AHF). There are similar data in humans treated with oltipraz. Kensler et al. (1998) report a significant reduction in a biomarker of exposure AFB1-induced albumin adducts, supporting the human relevance of this metabolic activation
Another line of evidence for essentiality of the pre-MIE is the recognized difference in sensitivity to AFB1-induced liver tumors between mice and rats (Degen and Neumann, 1981). Mice, have considerably increased metabolic activation of AFB1 to the exo-epoxide compared to rats; mice are nonetheless much less sensitive to AFB1-induced liver tumors. It is thought that this difference is due to the constitutive presence of GST-alpha activity in mice vs rats, where this activity is not found.

How it is measured or detected:
Formation of the exo-epoxide can be produced with in vitro systems and detected using techniques for structural quantitation of AFB1 metabolites (Himmelstein et al., 2009), including liquid chromatography coupled with tandem mass spectrometry (LC-MS/MS). By using subcellular fractions (e.g., microsomes), cellular homogenates, or cells in culture, it is possible to measure formation of AFB1 exo-epoxide. Such data can also be collected from in vivo systems; samples of plasma or blood from AFB1-treated animals can be analyzed for the AFB1 exo-epoxide with similar mass spectrometric based detection systems (e.g., LC-MS/MS). Samples of blood from humans in AFB1-endemic regions have demonstrated presence of AFB1-albumin adducts, which are formed from the AFB1 exo-epoxide. AFB1-treated animals may also provide tissue samples for analysis of AFB1 exo-epoxide. Special trapping techniques may be required as the reactive AFB1 exo-epoxide metabolite has a short half-life in biological matrices.

Taxonomic applicability:
Ample data across phyla demonstrate metabolic activation of AFB1 to the exo-epoxide via CYP450. These taxons include several mammalian species (humans, non-human primates, rats, mice) in addition to birds (turkeys) and fish (Eaton and Gallagher, 1994; IARC, 1993).
Taxonomic Applicability
The metabolic information above is applicable to all mammalian systems evaluated; it is also applicable to certain birds such as turkeys (Gregory et al., 1983; IARC, 1993). Humans, non-human primates, rats, mice, poultry and fish have all demonstrated susceptibility to AFB1-induced liver tumors (Asplin and Canaghan, 1961; Eaton and Gallagher, 1994). Species that preferentially metabolize AFB1 to the exo-8,9-epoxide are more susceptible to AFB1 carcinogenicity. Sulfation by GST enzymes or other enzymatic detoxification of AFB1 metabolites can reduce available levels of the exo-epoxide, and subsequent steps or even the progression of Key Events may not occur in these species. Mice are less susceptible to AFB1-induced cancer than rats, likely due to increased detoxification (Monroe and Eaton, 1987). This increased detoxication capability can also be instigated by dietary exposures to compounds that modulate CYP450 expression or modify detoxication activities (Elegbede and Gould, 2002; Primiano et al., 1995; Roebuck et al. 1991, 2003; Kensler et al., 1998; Wang et al., 1999; Yates et al., 2006).

References:
F.D. Asplin, R.B.A. Carnaghan, (1961). The toxicity of certain groundnut meals for poultry with special reference to their effect on ducklings and chickens. Vet. Rec. 73:1215– 1219.
Brown KL, Deng JZ, Iyer RS, Iyer LG, Voehler MW, Stone MP, Harris CM, Harris TM (2006). Unraveling the aflatoxin-FAPY conundrum: Structural basis of the formamidopyrimidine-type DNA adduct of aflatoxin B1. J Am Chem Soc 128:15188-15199.
Croy RG, Essigman JM, Reinhold VN, Wogan GN (1978). Identification of the principal aflatoxin N1-DNA adduct formed in vivo in rat liver. Proc Natl Acad Sci USA 75:1745-1749.
Degen GH, Neumann HG (1981). Differences in aflatoxin B1-susceptibility of rat and mouse are correlated with the capability in vitro to inactivate aflatoxin B1-epoxide. Carcinogenesis 2:299–306.
Eaton DL, and Gallagher EP (1994). Mechanisms of aflatoxin carcinogenesis. Annu Rev Pharmacol Toxicol 34:135-172.
Elegbede JA, and Gould MN. (2002). Monoterpenes reduced adducts formation in rats exposed to aflatoxin B1. African J Biotech, 1, 46–49.
Gregory 3rd JF, Goldstein SL, Edds GT. (1983). Metabolite distribution and rate of residue clearance in turkeys fed a diet containing aflatoxin B1. Food Chem Toxicol, 21, 463–7.
Groopman JD, Kensler TW (2005). Role of metabolism and viruses in aflatoxin-induced liver cancer. Toxicol Appl Pharmacol 206:131-137.
Guengerich FP, Johnson WW, Ueng Y-F, Yamazaki H, Shimada T (1996). Involvement of Cytochrome P450, glutathione S-transferase, and epoxide hydrolase in the metabolism of aflatoxin B1 and relevance to risk of human liver cancer. Environ Health Perspect 104(Suppl 3):557-562.
Himmelstein MW, Boogaard PJ, Cadet J, et al. (2009). Creating context for the use of DNA adduct data in cancer risk assessment: II.Overview of methods of identification and quantitation of DNA damage. Crit Rev Toxicol, 39, 679–694.
IARC (1993). Some Naturally Occurring Substances: Food Items and Constituents, Heterocyclic Aromatic Amines and Mycotoxins. IARC Monographs on the Evaluation of Carcinogenic Risk to Humans. Vol. 56, 245-395.
Johnson NM, Egner PA, Baxter VK, Sporn MB, Wible RS, Sutter TR, Groopman JD, Kensler TW, Roebuck BD. (2014). Complete protection against aflatoxin B(1)-induced liver cancer with a triterpenoid: DNA adduct dosimetry, molecular signature, and genotoxicity threshold. Cancer Prev Res. 7(7):658-665.
Kensler TW, He X, Otieno M, et al. (1998). Oltipraz chemoprevention trial in Qidong, People’s Republic of China: Modulation of serum aflatoxin albumin adduct biomarkers. Cancer Epidemiol Biomarkers Prev, 7, 127–34.
Larsson P, Hoedaya, WI, Tjalve H. (1990). Disposition of 3H-aflatoxin H in mice: formation and retention of tissue bound metabolites in nasal glands. Pharmacol Toxicol, 67, 162–71.
Larsson P, and Tjalve H. (1993). Distribution and metabolism of aflatoxin B1 in the marmoset monkey (Callithrix jacchus). Carcinogenesis, 14, 1–6.
Monroe DH, Eaton DL. (1987). Comparative effects of butylated hydroxyanisole on hepatic in vivo DNA binding and in vitro biotransformation of aflatoxin B1 in the rat and the mouse. Toxicol Appl Pharmacol, 90, 401–409.
Pottenger, L.H., Andrews LS, Bachman AN, Boogaard PJ, Cadet J, Embry MR, Farmer PB, Himmelstein MW, Jarabek AM, Martin EA, Mauthe RJ, Persaud R, Preston RJ, Schoeny R, Skare J, Swenberg JA, Williams GM, Zeiger E, Zhang F, Kim JH. (2014). An organizational approach for the assessment of DNA adduct data in risk assessment: case studies for aflatoxin B1, tamoxifen and vinyl chloride. Crit. Rev. Toxicol. 44(4):348-391.
Primiano T, Egner PA, Sutter TR, et al. (1995). Intermittent dosing with oltipraz: relationship between chemoprevention of aflatoxin-induced tumorigenesis and induction of glutathione-S-transferases. Cancer Res, 55, 4319–4324.
Roebuck BD, Liu Y-L, Rogers AE, et al. (1991). Protection against aflatoxin B1-induced hepatocarcinogenesis in F344 rats by 5-(2-pyrazinyl)-4-methyl-1,2-dithiole-3-thione (oltipraz): predictive role for short term molecular dosimetry. Cancer Res, 51, 5501–5506.
Ueng Y-F, Shimada T, Yamazaki H, Guengerich FP (1995). Oxidation of aflatoxin B1 by bacterial recombinant human cytochrome P450 enzymes. Chem Res Toxiol 8:218-225.
Wang J-S, Shen X, He X, et al. (1999). Protective alerations in phase 1 and 2 metabolism of aflatoxin B1 by oltipraz in residents of Qidong, People’s Republic of China. J Natl Cancer Inst, 91, 347–354.
Yates MS, Kwak M-K, Egner PA, et al. (2006). Potent protection against aflatoxin-induced tumorigenesis through induction of Nrf2-regulated pathways by the triterpenoid 1-[2-cyano-3-,12-dioxooleana-1,9 (11)-dien-28-oyl] imidazole. Cancer Res, 66, 2488–2494.